aerobic respiration -- electron donor III

Organism: Mus musculus
Source: MouseCyc (gene list; steps from MetaCyc)

Identifier: PWY-4302
Synonyms: alternative oxidase pathway
Pathway class: Aerobic Respiration; Electron Transfer Chains
Expected taxonomic range: Euglenozoa; Fungi; Viridiplantae
Key reactions: ubiquinol:oxygen oxidoreductase
References: PMID 12215444, 7581322, 11405094, 17379736, 9426242, 1438286, 9349280, 12228600, 15012279, 10981696

Summary (from the reference record of this pathway):
General Background

Like fermentation, respiration is a process by which electrons are passed from an electron donor to a terminal electron acceptor. However, in respiration the electrons do not pass directly from the donor to the acceptor. Instead, they pass a number of membrane-bound electron carriers that function as a transport chain, passing the electrons from one to another in steps that follow the electrochemical gradients between the electron donor and the acceptor.

Each oxidized member of the electron transfer chain (which can be a flavoprotein, an electron-transfer-related quinone, a cytochrome, or other type of electron carrier) can be reduced by the reduced form of the preceding member, and the electrons flow through the chain all the way to the terminal acceptor, which could be oxygen in the case of aerobic respiration, or another type of molecule in anaerobic respiration.

Known terminal acceptors include organic compounds (fumarate, dimethyl sulfoxide, or trimethylamine N-oxide), or inorganic compounds (nitrate, nitrite, nitrous oxide, chlorate, perchlorate, oxidized manganese ions, ferric iron, gold, selenate, arsenate, sulfate and elemental sulfur).

During the process of electron transfer, a proton gradient is formed across the membrane due to three potential processes:

1. The use of some of the energy associated with the electron transfer for active pumping of protons out of the cell.

2. Exporting protons out of the cell during electron-to-hydrogen transfers.

3. Scalar reactions that consume protons inside the cell, or produce them outside the cell, without actually moving a proton from one compartment to another.

Upon passage of protons back into the cytoplasm, they drive multisubunit ATP synthase enzymes that generate ATP.

About This Pathway

The alternative terminal oxidase pathway is found in the mitochondrial respiratory chain of plants (also known as the electron transport chain, or ETC), as well as some fungi and protists [PMID 9349280, 9426242, 12228600, 10981696, 11405094], but is absent from animal mitochondria. Unlike the cytochrome respiratory pathway (see aerobic respiration I (cytochrome c)), the alternative pathway is not coupled to synthesis of ATP and is not inhibited by cyanide. It is however inhibited by substituted hydroxamic acids such as salicylhydroxamic acid (SHAM) and n-propyl-gallate.

Alternative oxidase (AOX) activity was first described as oxygen consumption in the presence of cyanide from the study of lily pollen and was later found in high levels in the thermogenic inflorescences of the unusual group of plants belonging to the family Araceae. In this family AOX allows rapid, uncoupled respiration, leading to a characteristic heating of the inflorescence [Meeuse75]. This process, also known as thermogenesis, uses the heat produced during flowering to volatize a compound that attracts pollinating insects. In other, more typical plant species, AOX activity has been proposed to be involved in response to oxidative stress [Moller01]. There, AOX would be used to minimize the formation of reactive oxygen species by preventing the overreduction of the ETC.

The pathway has drawn special interest as a target for anti-parasite therapeutics since it was shown to play a key role in the respiration of the trypanosome, better known as the causative agent of African sleeping sickness [PMID 7581322]. The alternative pathway branches from the cytochrome pathway in the inner mitochondrial membrane at the ubiquinone pool and passes electrons to a single terminal oxidase, the alternative oxidase. This protein reduces molecular oxygen to water in a single four-electron transfer step. The electron transport through the alternative oxidase from ubiquinone to water does not contribute to the transmembrane potential and wastes two of the three coupling sites that are part of the cytochrome pathway. Some energy production is nevertheless achieved through the phosphorylating potential of NADH dehydrogenase (NADH-ubiquinone oxidoreductase) [PMID 15012279].

Reactions in order:
1. 5 H+ [in] + NADH [in] + a ubiquinone <=> 4 H+ [out] + NAD+ [in] + a ubiquinol (EC 7.1.1.2; NADH-DEHYDROG-A-RXN; location: inner membrane (sensu Gram-negative Bacteria))
2. 2 ubiquinol + dioxygen [in] => 2 ubiquinone + 2 H2O [in] (EC 1.10.3.11; RXN-6883)
3. a ubiquinone + succinate [in] => a ubiquinol + fumarate [in] (EC 1.3.5.1; SUCCINATE-DEHYDROGENASE-UBIQUINONE-RXN; location: inner membrane (sensu Gram-negative Bacteria))

Genes (55): Sdhd, Sdhc, Sdhb, Sdha, mt-Nd6, mt-Nd5, mt-Nd4l, mt-Nd4, mt-Nd3, mt-Nd2, mt-Nd1, Ndufv3, Ndufv2, Ndufv1, Ndufs8, Ndufs7, Ndufs6, Ndufs5, Ndufs4, Ndufs3, Ndufs2, Ndufs1, Ndufc2, Ndufc1, Ndufb11, Ndufb10, Ndufb9, Ndufb8, Ndufb7, Ndufb6, Ndufb5, Ndufb4, Ndufb3, Ndufb2, Ndufb1, Ndufaf4, Ndufaf3, Ndufaf2, Ndufaf1, Ndufab1, Ndufa13, Ndufa12, Ndufa11, Ndufa10, Ndufa9, Ndufa8, Ndufa7, Ndufa6, Ndufa5, Coxfa4l2, Coxfa4, Ndufa3, Ndufa2, Ndufa1, Ndufb11b
